Pathway figure: Cardiac transcriptome profiling of diabetic Akita mice using microarray and next generation sequencing
Paper: Cardiac transcriptome profiling of diabetic Akita mice using microarray and next generation sequencing. Varun Kesherwani, et al. PLoS One. 2017;12(8):e0182828. PMC5570368, F8
Automatic matches of the figure's words to Homo sapiens gene names (unchecked): PPARD, PPARG, THRB, PPARA, RXRA, NR3C1

Caption: (A) Upstream regulators activated in Akita heart. (B) Upstream regulators suppressed in Akita heart.
